MNXR102976: Phospholipase A1 (phosphatidylethanolamine, n-C14:1) (periplasm)

Reaction: (9E)-tetradecenoic acid (MNXM1364443) + 2-Acyl-sn-glycero-3-phosphoethanolamine (n-C14:1) (MNXM3447) = Phosphatidylethanolamine (ditetradec-7-enoyl, n-C14:1) (MNXM3693) + H2O (WATER)
Mass and charge balanced.
Compounds:
- (9E)-tetradecenoic acid (MNXM1364443; chebi:131381), C14H26O2, charge 0, SMILES CCCC/C=C/CCCCCCCC(=O)O
- 2-Acyl-sn-glycero-3-phosphoethanolamine (n-C14:1) (MNXM3447; biggM:2agpe141), C19H38NO7P, charge 0, SMILES CCCCCCC=CCCCCCC(=O)OCC(O)COP(=O)([O-])OCC[NH3+]
- Phosphatidylethanolamine (ditetradec-7-enoyl, n-C14:1) (MNXM3693; biggM:pe141), C33H62NO8P, charge 0, SMILES CCCCCCC=CCCCCCC(=O)OCC(COP(=O)([O-])OCC[NH3+])OC(=O)CCCCCC=CCCCCCC
- H2O (WATER; mnx:WATER), H2O, charge 0, SMILES [H]O[H]

The same reaction in each source database:
- BiGG PLIPA1E141pp (Phospholipase A1 (phosphatidylethanolamine, n-C14:1) (periplasm)): 2-Acyl-sn-glycero-3-phosphoethanolamine (n-C14:1) + H+ + Tetradecenoate (n-C14:1) = H2O H2O + Phosphatidylethanolamine (ditetradec-7-enoyl, n-C14:1)
